LY2033298
Type: synthetic organic

Targets:
- M2 receptor [CHRM2] (allosteric modulator, positive; pKd 4.4; human; PMID 21989256)
- M4 receptor [CHRM4] (allosteric modulator, positive; pKB 4.9-5.5; human; PMID 14595031, 18678919, 37248726)